CPD-17355 (cpd36958) in ModelSEED biochemistry

formula C22H31OR, charge 0; SMILES *C(=O)CC/C=C\C/C=C\C/C=C\C/C=C\C/C=C\C/C=C\CC

Synonyms: DHA derivative; a (4Z,7Z,10Z,13Z,16Z,19Z)-docosahexaenoyl derivative; a (4Z,7Z,10Z,13Z,16Z,19Z)-docosahexaenoyl-containing glycerolipid; a [glycerolipid]-(4Z,7Z,10Z,13Z,16Z,19Z)-docosa-4,7,10,13,16,19-hexaenoate; a [glycerolipid]-(4Z,7Z,10Z,13Z,16Z,19Z)-docosahexaenoate; a [glycerolipid]-all-cis-docosa-4,7,10,13,16,19-hexaenoate; a [glycerolipid]-DHA; a [glycerolipid]-docosahexaenoate

MetaCyc CPD-17355; ChEBI 149500, 88267

Formed in:
- H+ + RH + (4Z,7Z,10Z,13Z,16Z,19Z)-Docosahexaenoyl-CoA <=> CoA + CPD-17355 (rxn41987)
- O2 + 2 H+ + 2 FERROCYTOCHROME-B5 + CPD-17354 <=> 2 H2O + 2 FERRICYTOCHROME-B5 + CPD-17355 (rxn42914)
- O2 + 2 H+ + CPD-17354 + 2 Fe(II)-[cytochrome b5] <=> 2 H2O + CPD-17355 + 2 Fe(III)-[cytochrome b5] (rxn52241)
Consumed in:
- H2O + CPD-17355 <=> 2 H+ + Docosahexaenoic acid + RH (rxn44669)